Relations of Homo sapiens PCDHA2 in Comparative Toxicogenomics Database, through Pathway Commons
Gene-to-gene relations here were derived automatically, often by joining two papers through a shared chemical. They need not mean that one gene acts on the other.

PCDHA2 has its expression controlled by NOG [PMID 27188386].
PCDHA2 is affected by N(alpha)-methyl-L-tryptophan [PMID 31054353]; Zinc deficiency [PMID 16979875]; aflatoxin B1 [PMID 27153756]; benzo[a]pyrene [PMID 27901495]; cocaine [PMID 18000554]; dorsomorphin [PMID 27188386]; entinostat [PMID 26272509, 27188386]; phorbol 13-acetate 12-myristate [PMID 16979875]; sodium arsenite [PMID 28589171]; valproic acid [PMID 26272509, 27188386].